Simplified mTOR (mechanistic/mammalian target of rapamycin) pathway with upstream signals, which activate or inhibit mTORC1 or mTORC2 activities
mTOR Signaling at the Crossroad between Metazoan Regeneration and Human Diseases. Yasmine Lund-Ricard, et al. Int J Mol Sci. 2020 Apr;21(8):2718. PMC7216262, F1

A simplified mTOR (mechanistic/mammalian target of rapamycin) pathway with upstream signals, which activate or inhibit mTORC1 or mTORC2 activities. mTORC1 activity is sensitive to growth factors, energy levels, oxygen, amino acids, and stress while mTORC2 activity responds to growth factors only. Below, the main cellular processes, which are affected by mTOR activity. mTORC1 activity leads to cell growth, cell cycle progression with an increased phosphorylation of S6K1/2 (S6 kinase 1/2) and 4E-BP (4E binding protein). mTORC1 activity inhibits autophagy. mTORC2 activity controls cell survival, proliferation, and migration.
